Pathway figure: Use of Retinoids for the Prevention and Treatment of Skin Cancers: An Updated Review
Paper: The Use of Retinoids for the Prevention and Treatment of Skin Cancers: An Updated Review. Brandon Ramchatesingh, et al. Int J Mol Sci. 2022 Oct;23(20):12622. PMC9603842, F4
Possible Homo sapiens genes, matched automatically to the figure's text: PDK1, FAS, FADD, CASP8, CASP3, STAT3

Caption: Molecular mechanisms of retinoid action in keratinocyte carcinomas. BCC (left) and cSCC (right). Retinoids have been shown to (1) downregulate PI3K signaling, (2) promote apoptosis through regulation of the extrinsic death receptor pathway and mitochondrial cell death pathway (3) suppression of Gli transcription to limit PTCH1 pathway activation as well as increase in Tig3 tumor suppressor transcription. In cSCC, (4) spectral properties of retinoids protect against UV damage (5) decrease Ap-1 activation (6) promote proapoptotic (Fas, Faslg, Tig3, Casp8) and tumor suppressor (Rarb) gene expression (7) inhibit oncogenic STAT3 activation (8) downregulate Ras-Raf-MEK-ERK signaling. Figure created using Biorender.com.
